MNXR107660: 4-hydroxymandelonitrile hydroxybenzaldehyde-lyase

Reaction: 4-hydroxybenzaldehyde (MNXM577) + hydrogen cyanide (MNXM727657) = (S)-4-hydroxymandelonitrile (MNXM768)
Mass and charge balanced.
Compounds:
- 4-hydroxybenzaldehyde (MNXM577; chebi:17597), C7H6O2, charge 0, SMILES O=CC1=CC=C(O)C=C1
- hydrogen cyanide (MNXM727657; chebi:18407), CHN, charge 0, SMILES [H]C#N
- (S)-4-hydroxymandelonitrile (MNXM768; chebi:16660), C8H7NO2, charge 0, SMILES N#C[C@@H](O)C1=CC=C(O)C=C1
EC numbers: 4.1.2.11 (hydroxymandelonitrile lyase)

The same reaction in each source database:
- KEGG R02676 (4-hydroxymandelonitrile hydroxybenzaldehyde-lyase): (S)-4-Hydroxymandelonitrile <=> Hydrogen cyanide + 4-Hydroxybenzaldehyde
- MetaCyc HYDROXYMANDELONITRILE-LYASE-RXN: (S)-4-hydroxymandelonitrile => 4-hydroxybenzaldehyde + hydrogen cyanide
- Rhea 15977: (S)-4-hydroxymandelonitrile = 4-hydroxybenzaldehyde + hydrogen cyanide
- ModelSEED rxn01935 (4-Hydroxymandelonitrile hydroxybenzaldehyde-lyase; (S)-4-hydroxymandelonitrile 4-hydroxybenzaldehyde-lyase (cyanide-forming); (S)-4-hydroxymandelonitrile hydroxybenzaldehyde-lyase; 4-hydroxymandelonitrile hydroxybenzaldehyde-lyase; R02676; Sorghum hydroxynitrile lyase; hydroxymandelonitrile lyase; hydroxynitrile lyase; oxynitrilase): (S)-4-Hydroxymandelonitrile = HCN + p-Hydroxybenzaldehyde
- ModelSEED rxn19917 (hydroxymandelonitrile lyase; (S)-4-hydroxymandelonitrile 4-hydroxybenzaldehyde-lyase (cyanide-forming); (S)-4-hydroxymandelonitrile hydroxybenzaldehyde-lyase; 4-Hydroxymandelonitrile hydroxybenzaldehyde-lyase; 4-hydroxymandelonitrile hydroxybenzaldehyde-lyase; HYDROXYMANDELONITRILE-LYASE-RXN.c; Sorghum hydroxynitrile lyase; hydroxynitrile lyase; oxynitrilase): (S)-4-Hydroxymandelonitrile = HCN + p-Hydroxybenzaldehyde
- ModelSEED rxn32726 (4-Hydroxymandelonitrile hydroxybenzaldehyde-lyase; (S)-4-hydroxymandelonitrile 4-hydroxybenzaldehyde-lyase (cyanide-forming); (S)-4-hydroxymandelonitrile hydroxybenzaldehyde-lyase; 4-hydroxymandelonitrile hydroxybenzaldehyde-lyase; Sorghum hydroxynitrile lyase; hydroxymandelonitrile lyase; hydroxynitrile lyase; oxynitrilase; rxn393_m): (S)-4-Hydroxymandelonitrile = HCN + p-Hydroxybenzaldehyde
